Organism: Mus musculus

Receptors in cell-cell communication lists:
Itgav (Integrin alpha-V): listed by Cain 2020, ConnectomeDB2025, LIANA mouse consensus, OmniPath ligrecextra, Skelly 2018; PMID 10196194, 28846069, 11959660
Itgb5 (Integrin beta-5): listed by Cain 2020, LIANA mouse consensus, Skelly 2018
Itgb3 (Integrin beta-3): listed by ConnectomeDB2025, LIANA mouse consensus; PMID 10196194, 28846069
A0A338P795: listed by OmniPath ligrecextra; PMID 32196115
Itga5+Itgb1: listed by Baccin 2020; secreted ligand; curators' verdict: correct; PMID 29182679
Itgal (Integrin alpha-L): listed by ConnectomeDB2025; PMID 19008446
Itgav+Itgb3: listed by Baccin 2020; secreted ligand; curators' verdict: correct; PMID 25980764
Itgb2 (Integrin beta-2): listed by ConnectomeDB2025; PMID 22447028

Ligand: Edil3
Protein name: EGF-like repeat and discoidin I-like domain-containing protein 3